Rpsa (MGI:MGI:105381)
GO-CAM causal activity model. Organism: Mus musculus.

Annotated activities:
- Rpsa has laminin binding; occurs in spermatocyte [PMID 8452943]
- Rpsa has protein binding; input Ypel4 [PMID 34354145]
Other statements:
- Rpsa (located in cytoplasm) [PMID 2146686]
- Rpsa (located in membrane) [PMID 9588904]
- Rpsa (located in nucleus) [PMID 2146686]
- Rpsa (part of small ribosomal subunit) [PMID 2146686]